Relations of Homo sapiens (alpha-D-mannosyl)3-beta-D-mannosyldiacetylchitobiosyldiphosphodolichol in Recon X, through Pathway Commons
These relations were computed from reaction records, so a cited paper may support only one of the underlying steps.

(alpha-D-mannosyl)3-beta-D-mannosyldiacetylchitobiosyldiphosphodolichol is produced from (alpha-D-mannosyl)2-beta-D-mannosyl-diacetylchitobiosyldiphosphodolichol; GDP-alpha-D-mannose(2-).
(alpha-D-mannosyl)3-beta-D-mannosyldiacetylchitobiosyldiphosphodolichol is used to produce (alpha-D-mannosyl)4-beta-D-mannosyldiacetylchitobiosyldiphosphodolichol.
(alpha-D-mannosyl)3-beta-D-mannosyldiacetylchitobiosyldiphosphodolichol reacts with GDP-alpha-D-mannose(2-).